Compound: Ceftriaxone
KEGG compound C06683

Properties
* Formula: C18H18N8O7S3
* Exact mass: 554.0461
* Mol weight: 554.5799

Classification
* Compounds with biological roles > Antibiotics > beta-Lactams > Cephems

Comment
* Same as: D07659

Cross-references
* CAS: 73384-59-5
* PubChem: 8908
* ChEBI: 29007
* 3DMET: B02087
* NIKKAJI: J11.973C
